Equation: all-trans-hexaprenyl diphosphate = talaropentaene + diphosphate
Left side:
- all-trans-hexaprenyl diphosphate [all-trans-hexaprenyl diphosphate(3−)]: CHEBI:58179; formula C30H49O7P2, charge -3; SMILES CC(C)=CCC/C(C)=C/CC/C(C)=C/CC/C(C)=C/CC/C(C)=C/CC/C(C)=C/COP(=O)([O-])OP(=O)([O-])[O-]
Right side:
- talaropentaene: CHEBI:192978; formula C30H48, charge 0; SMILES CC(C)=CCC/C(C)=C/CCC(C)C1=CCC2(C)C/C=C(\C)CC/C=C(\C)CCC12
- diphosphate [diphosphate(3−)]: CHEBI:33019; formula HO7P2, charge -3; SMILES O=P([O-])([O-])OP(=O)([O-])O
Reaction SMILES (left to right): CC(C)=CCC/C(C)=C/CC/C(C)=C/CC/C(C)=C/CC/C(C)=C/CC/C(C)=C/COP(=O)([O-])OP(=O)([O-])[O-]>>[H]C12CC/C(C)=C/CC/C(C)=C/CC1(C)CC=C2C(C)CC/C=C(\C)CCC=C(C)C.O=P([O-])([O-])OP(=O)([O-])O
Status: approved, chemically balanced.

Enzymes curated in Swiss-Prot (1 proteins, 1 organisms):
- Talaromyces verruculosus (Penicillium verruculosum): (P9WER5; physiological direction left-to-right; experimental; PMID:35650436)

Literature: PMID:35650436

Enzyme classification: EC 4.2.3.220, talaropentaene synthase
Cross-references: MetaCyc RXN-24150
Rhea entry RHEA:77971.
